Metabolic mechanisms of acute proximal tubular injury
Metabolic mechanisms of acute proximal tubular injury. Andrew M. Hall, et al. Pflugers Arch. 2022;474(8):813-827. PMC9338906, F2

Examples of recently discovered metabolic pathways in acute kidney injury. (1) Uptake of filtered, non-degradable immunoglobulin light chains in proximal tubular cells and accumulation in lysosomes induces reactive oxygen species (ROS) production, which then activates the redox-sensitive JAK2/STAT1 pathway and interstitial inflammation and fibrosis. (2) During acute metabolic acidosis, changes in redox state of the vital metabolic co-factor NADH (towards oxidation) and inhibition of fatty acid oxidation lead to the accumulation of intracellular lipids. (3) The nephrotoxic iron chelator deferasirox (DFX) is highly lipophilic and interacts with the mitochondrial inner membrane, causing severe swelling in these organelles and a decrease in cellular ATP, probably due to partial uncoupling of the respiratory chain

Possible Homo sapiens genes, matched automatically to the figure's text: TNFSF14, JAK2, STAT1, ATP8A2
